KCNH1 (Homo sapiens): relations recorded in HumanCyc
These relations were computed from reaction records, so a cited paper may support only one of the underlying steps.

KCNH1 catalyses a step that follows the step catalysed by SLC24A1.
KCNH1 catalyses a step that precedes the step catalysed by SLC24A1.
KCNH1 controls transport of the chemical potassium(1+) [PMID 9023774, 9230439, 9452476, 9831708, 10025409, 10219239 and 51 more].